Complex: ER membrane protein complex (EMC8)
Organism: Homo sapiens
Source: CORUM
Cell line: in vitro
Purification: electron microscopy
Reference: PMID 32439656
Functions: protein insertion into ER membrane

Subunits (9):
- EMC2 (ER membrane protein complex subunit 2): ER membrane protein complex subunit 2
- EMC8 (ER membrane protein complex subunit 8): ER membrane protein complex subunit 8
- EMC10 (ER membrane protein complex subunit 10): ER membrane protein complex subunit 10
- EMC7 (ER membrane protein complex subunit 7): Endoplasmic reticulum membrane protein complex subunit 7
- MMGT1 (membrane magnesium transporter 1): ER membrane protein complex subunit 5
- EMC1 (ER membrane protein complex subunit 1): ER membrane protein complex subunit 1
- EMC3 (ER membrane protein complex subunit 3): ER membrane protein complex subunit 3
- EMC6 (ER membrane protein complex subunit 6): ER membrane protein complex subunit 6
- EMC4 (ER membrane protein complex subunit 4): ER membrane protein complex subunit 4
